Category: Actin filaments;Focal adhesion sites
Organism: Homo sapiens
Source: HPA subcellular, main location

Members (7):
ACTN2, ACTN3, ACTN4, FHL2, PARVA, PDLIM2, PDLIM7